Ortholog: apoptosis regulator Bcl-2
KEGG ortholog K02161
Symbol: BCL2

## Pathways
- EGFR tyrosine kinase inhibitor resistance (map01521)
- Endocrine resistance (map01522)
- Platinum drug resistance (map01524)
- NF-kappa B signaling pathway (map04064)
- HIF-1 signaling pathway (map04066)
- Sphingolipid signaling pathway (map04071)
- p53 signaling pathway (map04115)
- Autophagy - animal (map04140)
- Protein processing in endoplasmic reticulum (map04141)
- PI3K-Akt signaling pathway (map04151)
- Apoptosis (map04210)
- Apoptosis - multiple species (map04215)
- Necroptosis (map04217)
- Adrenergic signaling in cardiomyocytes (map04261)
- Hedgehog signaling pathway (map04340)
- Focal adhesion (map04510)
- NOD-like receptor signaling pathway (map04621)
- JAK-STAT signaling pathway (map04630)
- Neurotrophin signaling pathway (map04722)
- Cholinergic synapse (map04725)
- Estrogen signaling pathway (map04915)
- Parathyroid hormone synthesis, secretion and action (map04928)
- AGE-RAGE signaling pathway in diabetic complications (map04933)
- Amyotrophic lateral sclerosis (map05014)
- Pathways of neurodegeneration - multiple diseases (map05022)
- Shigellosis (map05131)
- Salmonella infection (map05132)
- Toxoplasmosis (map05145)
- Tuberculosis (map05152)
- Hepatitis B (map05161)
- Measles (map05162)
- Herpes simplex virus 1 infection (map05168)
- Epstein-Barr virus infection (map05169)
- Human immunodeficiency virus 1 infection (map05170)
- Pathways in cancer (map05200)
- MicroRNAs in cancer (map05206)
- Chemical carcinogenesis - receptor activation (map05207)
- Colorectal cancer (map05210)
- Prostate cancer (map05215)
- Small cell lung cancer (map05222)
- Gastric cancer (map05226)
- Lipid and atherosclerosis (map05417)
- Fluid shear stress and atherosclerosis (map05418)

## Diseases
- Chronic lymphocytic leukemia (H00005)
- Small cell lung cancer (H00013)
- Choriocarcinoma (H00028)
- Cervical cancer (H00030)
- Kaposi sarcoma (H00041)
- Nasopharyngeal cancer (H00054)
- Follicular lymphoma (H01613)
- Diffuse large B-cell lymphoma, not otherwise specified (H02434)

## Functional classification
- KEGG Orthology (KO) > Brite Hierarchies > Protein families: metabolism > Protein phosphatases and associated proteins
- Protein phosphatases and associated proteins > Protein serine/threonine phosphatases > Phosphoprotein phosphatases (PPPs) > Protein phosphatase-1 > PP1-interacting proteins (PIPs)

## Genes in model organisms
- Homo sapiens (human): BCL2
- Mus musculus (house mouse): Bcl2
- Rattus norvegicus (rat): Bcl2
- Danio rerio (zebrafish): bcl2b, bcl2a

## References
- Tsujimoto Y and Croce CM. Analysis of the structure, transcripts, and protein products of bcl-2, the gene involved in human follicular lymphoma. Proc Natl Acad Sci U S A 83:5214-8 (1986) PMID:3523487
- Wei Y et al. JNK1-mediated phosphorylation of Bcl-2 regulates starvation-induced autophagy. Mol Cell 30:678-88 (2008) doi:10.1016/j.molcel.2008.06.001
